Protein: RACK1 (receptor for activated C kinase 1)
Species: Homo sapiens
Database: PhosphoSitePlus regulatory sites
Protein type: Adaptor/scaffold; G protein; G protein, heterotrimeric; G protein, heterotrimeric beta; Motility/polarity/chemotaxis; Nuclear receptor co-regulator
UniProt: P63244

Modified sites with a known effect (15):
- T39 phosphorylation: LSASRDKtIIMWKLT | domain WD40 | function: molecular association, regulation | process: autophagy, induced | protein binding: ATG5 (induced) | PMID 27325703
- T50 phosphorylation: WKLTRDEtNYGIPQR | function: molecular association, regulation; protein conformation | process: autophagy, induced; transcription, inhibited | protein binding: IRF3 (induced); beclin 1 (induced); PIK3R4 (induced); PIK3C3 (induced); IRF7 (induced) | note: induces binding to IRF3/IRF7 thus inhibiting their phosphorylation | PMID 26549445; 34348973
- Y52 phosphorylation: LTRDETNyGIPQRAL | function: molecular association, regulation; protein conformation; phosphorylation | process: cell motility, altered; cell adhesion, altered; signaling pathway regulation; cell growth, altered | protein binding: CaR (disrupted); FAK (induced) | note: EGFR signaling for CAR activation | PMID 19423701; 23652203
- S63 phosphorylation: QRALRGHsHFVSDVV | domain WD40 | function: molecular association, regulation | process: autophagy, induced | protein binding: ATG5 (induced) | PMID 27325703
- S122 O-GalNAc: SDNRQIVsGSRDKTI | function: protein stabilization | note: circVPRBP dramatically reduces the S122 O-GlcNAcylation by blocking site to promote RACK1 degradation | PMID 36658304
- K130 acetylation: GSRDKTIkLWNTLGV | domain WD40 | function: protein stabilization; molecular association, regulation | protein binding: SMURF2 (disrupted) | PMID 37828084
- S146 phosphorylation: KYTVQDEsHSEWVSC | domain WD40 | function: protein conformation | note: S146 phosphoirylation promotes dimerization of RACK1 and degredation of HIF-1 alpha. | PMID 17965024
- K172 ubiquitylation: IVSCGWDkLVKVWNL | domain WD40 | function: protein degradation | process: carcinogenesis, induced | PMID 33323973
- K225 ubiquitylation: LWDLNEGkHLYTLDG | domain WD40 | function: protein degradation | process: carcinogenesis, induced | PMID 33323973
- Y228 phosphorylation: LNEGKHLyTLDGGDI | domain WD40 | function: protein stabilization; molecular association, regulation; ubiquitination; intracellular localization | process: carcinogenesis, inhibited; cell adhesion, induced; cell motility, inhibited; endocytosis, inhibited | protein binding: Src (effect not reported) | note: decreases phosphorylation of E-cadherin, B-catenin, p120 catenin and actin and localises them to cell-to-cell contacts, prevents ubiquitination of E-cadherin further inducing its stabilization, inhibits E-cadherin endocytosis | PMID 12400005; 21685945
- Y246 phosphorylation: LCFSPNRyWLCAATG | domain WD40 | function: protein stabilization; molecular association, regulation; ubiquitination; intracellular localization; activity, inhibited; phosphorylation | process: translation, altered; carcinogenesis, inhibited; cell adhesion, induced; cell motility, altered; cell motility, inhibited; transcription, inhibited; endocytosis, inhibited | protein binding: ZBP1 (induced); Src (induced); Src (effect not reported) | note: Release of beta-actin mRNA; decreases phosphorylation of E-cadherin, B-catenin, p120 catenin and actin and localises them to cell-to-cell contacts, prevents ubiquitination of E-cadherin further inducing its stabilization, inhibits E-cadherin endocytosis | PMID 12400005; 16849317; 17574549; 21685945; 22523568
- K257 ubiquitylation: AATGPSIkIWDLEGK | domain WD40 | function: protein degradation | process: carcinogenesis, induced | PMID 33323973
- K271 dimethylation: KIIVDELkQEVISTS | function: molecular association, regulation; ubiquitination | protein binding: HIF1A (disrupted) | note: suppresses HIF-1alpha ubiquitination and oxygen-independent degradation, leading to accumulation of HIF-1a | PMID 28279976
- S278 phosphorylation: KQEVISTsSKAEPPQ | domain WD40 | process: translation, induced | PMID 34496247
- Y302 phosphorylation: GQTLFAGyTDNLVRV | domain WD40 | function: molecular association, regulation | process: cell motility, altered; cell growth, altered | protein binding: PPP2CA (induced); ITGB1 (induced) | note: phosphorylation of this site stimulates binding of RACK1 to PPP2CA, whereas does not affect its binding to ITGB1 | PMID 18567578
